Relations of Homo sapiens THBS3-AS1 in Comparative Toxicogenomics Database, through Pathway Commons

THBS3-AS1 is affected by acrylamide [PMID 32763439].